Neu4 (MGI:MGI:2661364)
GO-CAM causal activity model. Organism: Mus musculus.

Annotated activities:
- Neu4 has exo-alpha-sialidase activity [PMID 14637003]
Other statements:
- Neu4 (located in mitochondrion) [PMID 18614015]